Lrp2, Ulk4, Pttg1 mouse PMID:34463328
GO-CAM causal activity model. Organism: Mus musculus.

Activities:
1. activity of Lrp2 [PMID 34463328]
   is causally upstream of or within outflow tract morphogenesis [PMID 34463328]
2. activity of Lrp2 [PMID 34463328]
   is causally upstream of or within smoothened signaling pathway [PMID 34463328]
3. activity of Lrp2 [PMID 34463328]
   is causally upstream of or within forebrain development [PMID 34463328]
4. activity of Lrp2 [PMID 34463328]
   is causally upstream of or within gene expression [PMID 34463328]
5. activity of Ulk4 [PMID 34463328]
   occurs in: crista ampullaris neuroepithelium [PMID 34463328]
6. activity of Pttg1 [PMID 34463328]
   occurs in: crista ampullaris neuroepithelium [PMID 34463328]
7. activity of Ulk4 [PMID 34463328]
   occurs in: cilium [PMID 34463328]
8. activity of Pttg1 [PMID 34463328]
   occurs in: cilium [PMID 34463328]
9. activity of Lrp2 [PMID 34463328]
   is causally upstream of or within cranial skeletal system development [PMID 34463328]
10. activity of Ulk4 [PMID 34463328]
   is causally upstream of or within smoothened signaling pathway [PMID 34463328]
11. activity of Pttg1 [PMID 34463328]
   is causally upstream of or within smoothened signaling pathway [PMID 34463328]
12. activity of Pttg1 [PMID 34463328]
   occurs in: brain [PMID 34463328]
13. activity of Pttg1 [PMID 34463328]
   occurs in: axoneme [PMID 34463328]

Gene products: Lrp2, Pttg1, Ulk4